benzylphosphonic acid
Mus musculus, Comparative Toxicogenomics Database, MeSH C475503

Benzylphosphonic acid results in decreased activity of protein:
- Pomc (PMID 12530643)

Benzylphosphonic acid results in decreased expression of protein:
- Star (PMID 12530643)

Interactions in context:
- [benzylphosphonic acid results in decreased activity of POMC protein] which results in decreased chemical synthesis of Progesterone (PMID 12530643)
